Pathway figure: Bypassing vasopressin receptor signaling pathways in nephrogenic diabetes insipidus
Paper: Bypassing vasopressin receptor signaling pathways in nephrogenic diabetes insipidus. Richard Bouley, et al. Semin Nephrol. ;28(3):266-278. PMC2494582, F1
Text mining of the figure suggests these Homo sapiens genes: RHO, GC, AQP2

Caption: This model shows the interactions between the components of some of the major pathways that affect AQP2, and summarizes most of the points outlined in this review. The canonical V2R signaling pathway is depicted, with VP stimulation of V2R leading to the phosphorylation of AQP2 by PKA and subsequently altering the balance between exocytosis and endocytosis, leading to AQP2 accumulation at the apical plasma membrane. Also shown are the NO-cGMP pathway and the PGE2 receptor EP3 that can also positively and negatively modulate AQP2 trafficking respectively, as well as factors that affect AQP2 abundance and the elements and transcription factors that mediate this regulation. (activator protein-1 element (AP1), adenylate cyclase (AC), aquaporin-2 (AQP2), cAMP response element (CRE), CRE binding protein (CREB), cyclooxygenase (COX), G-protein i α subunit (Giα), G-protein s α subunit (Gsα), guanylate cyclase (GC), heat-shock protein of 70kDa (hsp70), myelin and lymphocyte-associated protein (MAL), nitric oxide (NO), nitric oxide synthase (NOS), nuclear factor of activated T-cells c (NFATc), phosphodiesterase (PDE), prostaglandin E2 (PGE2), prostaglandin receptor (EP3), protein kinase G (PKG), protein kinse A (PKA), Rho family small GTPase (Rho), tonicity response element (TonE), TonE binding protein (TonEBP), vasopressin (VP), vasopressin receptor type-2 (V2R))
